Organism: Homo sapiens
Source: HumanCyc 17.1

Reactions in order:
1. acetyl-CoA + putrescine => H+ + coenzyme A + N-acetylputrescine (EC 2.3.1.57)
   enzyme: Diamine acetyltransferase 1, encoded by SAT1. Note: The subunit apparent molecular mass was determined by SDS-PAGE [PMID 1989509].
   enzyme: Diamine acetyltransferase 2, encoded by SAT2
2. H2O + N-acetylputrescine + oxygen => ammonia + H+ + 4-acetamidobutanal + hydrogen peroxide (EC 1.4.3.4)
   enzyme: N-acetylputrescine oxidase, encoded by MAOB; cofactors: FAD; evidence: experimental, PMID 4156831. Note: It has been shown that N-acetylputrescine is a substrate for this enzyme in mammalian brain. This was done in vitro using rat brain mitochondrial preparations and in vivo in mouse brain. In addition, N-acetylputrescine has been detected in human brain [PMID 4156831] and reviewed in [PMID 15221502]. Eukaryotic mitochondrial monoamine oxidase (MAO) catalyze the oxidative deamination of primary and secondary aromatic amines to imines, with concomitant reduction of oxygen to hydrogen peroxide [PMID 15111100]. It is an outer membrane mitochondrial enzyme comprising of two isoforms, amine oxidase A and monoamine oxidase B, encoded by two different genes located on the X chromosome locus p11.2-11.4 [PMID 2744764]. The two genes comprise of 15 exons with similar exon-intron organization and share about 70% sequence identity at the amino acid level [PMID 2023912][PMID 3387449][PMID 4291912]. Dopamine, tyramine, and tryptamine are common substrates. MAO is a flavo-protein with FAD as a cofactor [PMID 7626622]. Monoamine oxidase B (MAO B) preferentially oxidizes the arylalkylamines phenylethylamine and benzylamine and is irreversibly inactivated by the inhibitors deprenyl and tranylcypromine [PMID 11753429][PMID 12913124]. Its main role may be the metabolism of exogenous amines to prevent their possible function as pseudo neurotransmitters [PMID 3387449]. The xenobiotic 1-methyl-4-phenyl-1,2,3,6-tetrahydropyridine (MPTP) is oxidized by MAO B in rodents to form a neurotoxin that can cause permanent Parkinsonian symptoms [PMID 6428396]. MAO B is widely expressed in both the CNS (serotonergic neurons and astrocytes) and periphery (platelets and lymphocytes). Low platelet MAO B activity was implicated in bipolar disorders, suicidal behavior and addiction [PMID 11956220]. Abnormal increase in MAO B activity in later life has been implicated in neurodegenerative diseases such as Parkinsons disease, Alzheimers disease and Huntingtons disease. MAO B expression can be induced by protein kinase C activation and MAPK signaling [PMID 11956220]. The native enzyme has been purified from bovine kidney mitochondria [PMID 4822497], rat and human liver mitochondria [PMID 851417] and human platelets [PMID 2297358]. The 1.7 Å resolution crystal structure of the human enzyme has been determined, revealing the enzyme to be dimeric with a C-terminal transmembrane helix from each monomer anchoring the protein to the membrane [PMID 15027868, 15111100, 11753429]. Recombinant human liver monoamine oxidase B has been expressed at high levels and characterized in Komagataella pastoris [PMID 11049757, 11812236].
   enzyme: N-acetylputrescine deaminase, encoded by MAOA; evidence: experimental, PMID 4156831. Note: Eukaryotic mitochondrial monoamine oxidase (MAO) catalyze the oxidative deamination of primary and secondary aromatic amines to imines, with concomitant reduction of oxygen to hydrogen peroxide [PMID 15111100]. It is an outer membrane mitochondrial enzyme comprising of two isoforms, amine oxidase A and monoamine oxidase B, encoded by two different genes located on the X chromosome locus p11.2-11.4 [PMID 2744764]. The two genes comprise of 15 exons with similar exon-intron organization and share about 70% sequence identity at the amino acid level [PMID 2023912][PMID 3387449][PMID 4291912]. Dopamine, tyramine, and tryptamine are common substrates. MAO is a flavo-protein with FAD as a cofactor [PMID 7626622]. While monoamine oxidase A (MAO A) catalyzes the oxidative deamination of biogenic and xenobiotic amines, it preferentially oxidizes biogenic amines such as (R)-noradrenaline, (R)-adrenaline and serotonin. It is irreversibly inactivated by clorgyline an acetylenic inhibitor [PMID 2023912]. Besides the CNS, the enzyme is expressed in heart, liver, stomach, duodenum, blood vessels and kidney. The recombinant enzyme from human liver has been expressed at high level and purified from Komagataella pastoris. The apparent molecular mass was determined by electrospray mass spectrometry [PMID 11812236]. It has also been expressed in Saccharomyces cerevisiae [PMID 2125217]. The crystal structure of the human enzyme was determined and found to be unique in its crystallization and hydrodynamic behavior in solution as a monomer [PMID 16129825]. The cofactor (prosthetic group) FAD is covalently attached [PMID 2125217], reviewed in [PMID 14697876]. Gastrointestinal MAO A metabolizes dietary amines like tyramine present in cheese and wine and prevents from entering the body. The use of some types of anti-depressants which inhibit MAO A give rise to the "cheese reaction", whereby unmetabolized tyramine enters the circulation and induces a significant release of noradrenaline from peripheral adrenergic neurons causing massive hypertension [PMID 16402116]. MAO A promoter-region polymorphism confers a higher risk for ADHD [PMID 12140786]. A point mutation in the eighth exon of the MAOA structural gene, changes a glutamine to a termination codon resulting in complete MAOA deficiency characterized by borderline mental retardation and abnormal behavior, called Brunner syndrome [PMID 8211186].
3. H2O + NAD+ + 4-acetamidobutanal => 2 H+ + 4-acetamidobutanoate + NADH (EC 1.2.1.3)
   enzyme: 4-acetamidobutanal dehydrogenase, encoded by ALDH3A2; located in peroxisomal membrane. Note: Mutations in gene HS01061 encoding fatty aldehyde dehydrogenase are responsible for Sjogren-Larsson syndrome, a rare autosomal recessive neurocutaneous disorder characterized by mental retardation, spasticity and ichthyosis [PMID 10577908, 8528251, 7485163, 7894487]. This fatty aldehyde dehydrogenase was suggested to be involved in the α-oxidation of 3-methyl-branched fatty acids [PMID 9662422]. Later work identified this enzyme as being involved the breakdown of phytol. Fibroblasts derived from Sjogren Larsson syndrome patients were found to be defcient in the conversion of phytol to phytenate, suggesting the involvement of this enzyme in the conversion of phytol to phytenate via phytenal [PMID 15110319]. The gene encoding this enzyme is expressed in a variety of tissues, although the expression level in liver and skeletal muscle was higher than in other tissues [PMID 9070922]. Human cell lines expressing splice variants of the mouse enzyme were studied imunochemically. Variant FALDH-V was detected only in peroxisomal membranes. The remaining variants, including the predominant form FALDH-N, were detected in the endoplasmic reticulum. Metabolomics analysis showed that the FALDH-V variant is the key enzyme in the degradation of phytol and phytanate. However both variants were suggested to protect peroxisomes against oxidative stress [PMID 17510064]. See pathways phytol degradation, fatty acid α-oxidation II and fatty acid α-oxidation III.
   enzyme: Aldehyde dehydrogenase family 3 member B2, encoded by ALDH3B2
   enzyme: 4-acetamidobutanal dehydrogenase, encoded by ALDH2; evidence: experimental, PMID 10631996. Note: Aldehyde dehydrogenases catalyze the pyridine nucleotide-dependent oxidation of aldehydes to acids [PMID 12616643]. Aldehyde dehydrogenase 2 (ALDH2) is a mitochondrial enzyme [PMID 3582651] that has relatively high affinity for acetaldehyde such that under physiological conditions it mediates essentially all hepatic acetaldehyde oxidation. The active enzyme is a homotetramer [PMID 12081471] and exhibits a relatively low Km for acetaldehyde (0.2 +/- 0.02 uM) [PMID 8155713]. By comparison, the liver cytosolic aldehyde dehydrogenase isoenzyme (ALDH-1) has a Km for acetaldehyde that is approximately three orders of magnitude greater [PMID 8155713]. ALDH2 is one of three distinct aldehyde dehydrogenase isolated from the human liver [PMID 3610592, 4065146]. Isoenzymes are differentiated based on electrophoretic mobility, kinetic properties, and subcellular localizations. The broader superfamily of human aldehyde dehydrogenases consists of at least 17 distinct enzymes differentiated on the basis of physical properties, tissue distribution, subcellular location, substrate specificity, and cofactor preference. The chromosomal locations and organization of all genes encoding members of this superfamily have been defined [PMID 12616643, 1306115]. A variant of the enzyme that results from a single nucleotide polymorphism (SNP) of the ALDH2 gene is found in approximately 50% of the Asian population [PMID 4015823]. The SNP is associated with phenotypic reduction of catalytic activity in both heterozygotes and homozygotes. This reduced activity is caused by a structural point mutation at amino acid position 487 resulting in substitution of Lys for Glu (E487K) [PMID 11398342]. Reduced ALDH2 activity results in higher acetaldehyde levels after alcohol intake and this is thought to contribute to the flushing and other vasomotor symptoms observed in some Asians after alcohol consumption [PMID 8903321]. The reduced catalytic activity of the variant enzyme results from an increased Km for NAD(+) and a decreased specific activity. Heterotetramers of human liver mitochondrial (class 2) aldehyde dehydrogenase have been expressed in Escherichia coli. Km for NAD of recombinant human enzyme increased more than 150-fold. Furthermore, heterotetrameric enzymes exhibited 16-18% of the activity of "wild type" enzyme whilst E487K homotetramers exhibited 8% of native enzyme activtiy, i.e., in heterotetramers composed of both subunit types, the variant subunit was dominant over the wild type [PMID 11009616, 8940116]. The structure of bovine mitochondrial aldehyde dehydrogenase 2 has been solved at 2.65A in its free form. The form complexed with NAD+ has also been solved (to 2.75A). The structure consists of three domains; a small three-stranded beta-sheet domain and two dinucleotide-binding domains. The beta sheet plays a role in subunit interactions [PMID 9195888, 12081471, 10631996]
   enzyme: Aldehyde dehydrogenase, dimeric NADP-preferring, encoded by ALDH3A1; located in cytosol
   enzyme: Aldehyde dehydrogenase family 3 member B1, encoded by ALDH3B1
   enzyme: Aldehyde dehydrogenase X, mitochondrial, encoded by ALDH1B1; located in mitochondrion
   enzyme: aldehyde dehydrogenase, gene not recorded
4. H2O + 4-acetamidobutanoate => 4-aminobutanoate + acetate (EC 3.5.1.63)
   no enzyme is linked to this step in the database

Genes (10): SAT1, SAT2, MAOB, MAOA, ALDH3A2, ALDH3B2, ALDH2, ALDH3A1, ALDH3B1, ALDH1B1

Pathway name: putrescine degradation III

Identifier: PWY-0
Pathway class: Putrescine Degradation
Evidence: computational, experimental
References: PMID 4156831

Summary:
General Backround Polyamines (the most common of which are putrescine, spermidine and spermine), a group of positively charged small molecules present in virtually in all living organisms, have been implicated in many biological processes, including binding to nucleic acids, stabilizing membranes, and stimulating several enzymes [PMID 3157043, 4873311, 1409623, 2185470]. Although polyamines are clearly necessary for optimal cell growth, a surplus of polyamines can cause inhibition of growth and protein synthesis [PMID 8223591], and thus a balance is desired between the production and breakdown of polyamines Several metabolic pathways for the degradation of putrescine are known. About This Pathway This pathway, which involves acetylated intermediates, was discovered in mammalian brain [PMID 4156831]; it starts with the acetylation of putrescine, followed by oxidative deamination, through 4-acetamidobutanal, to 4-acetamidobutanoate, and subsequent transformation to 4-aminobutanoate. 4-aminobutanoate is then fed to the GABA shunt (see glutamate degradation III (via 4-aminobutyrate)), by which it is degraded to succinate, and transferred to the TCA cycle I (prokaryotic). In contrast to putrescine, which is a substrate of diamine oxidase, N-acetylputrescine is deaminated by monoamine oxidase.
